Reaction: tetradecanoyl-CoA (MNXM1104283) + sphinganine (MNXM733692) = H(+) (MNXM1) + N-(tetradecanoyl)-sphinganine (MNXM46080) + CoA (MNXM727276)
Mass and charge balanced.
Compounds:
- tetradecanoyl-CoA (MNXM1104283; chebi:57385), C35H58N7O17P3S, charge -4, SMILES CCCCCCCCCCCCCC(=O)SCCNC(=O)CCNC(=O)[C@H](O)C(C)(C)COP(=O)([O-])OP(=O)([O-])OC[C@H]1O[C@@H](N2C=NC3=C2N=CN=C3N)[C@H](O)[C@@H]1OP(=O)([O-])[O-]
- sphinganine (MNXM733692; chebi:57817), C18H40NO2, charge 1, SMILES CCCCCCCCCCCCCCC[C@@H](O)[C@@H]([NH3+])CO
- H(+) (MNXM1; mnx:PROTON), H, charge 1, SMILES [H+]
- N-(tetradecanoyl)-sphinganine (MNXM46080; chebi:67045), C32H65NO3, charge 0, SMILES CCCCCCCCCCCCCCC[C@@H](O)[C@H](CO)NC(=O)CCCCCCCCCCCCC
- CoA (MNXM727276; chebi:57287), C21H32N7O16P3S, charge -4, SMILES CC(C)(COP(=O)([O-])OP(=O)([O-])OC[C@H]1O[C@@H](N2C=NC3=C2N=CN=C3N)[C@H](O)[C@@H]1OP(=O)([O-])[O-])[C@@H](O)C(=O)NCCC(=O)NCCS

The same reaction in each source database:
- MetaCyc: myristoyl-CoA + sphinganine => N-(myristoyl)-sphinganine + coenzyme A + H+
- Rhea: sphinganine + tetradecanoyl-CoA = N-(tetradecanoyl)-sphinganine + CoA + H(+)

Names: sphingosine N-acyltransferase
EC numbers: 2.3.1.24 (sphingosine N-acyltransferase)
Source identifiers: MetaCyc RXN-20368, Rhea 36571
MetaNetX MNXR167182
